Rps6ka5: innate immunity interactions
Curated in InnateDB. Organism: Mus musculus.

- Phosphorylation of ATF2 by Rps6ka5 (phosphorylation; ATF2 as enzyme target, Rps6ka5 as enzyme). protein kinase assay, epithelial cell, skin, PMID 15192015
- Rps6ka5 physically interacts with Atf2 (physical interaction). coimmunoprecipitation, epithelial cell, skin, PMID 15192015; enzymatic study, PMID 15192015